The Transmembrane and TPR Repeat-containing Protein 3 (TMTC3) Family (TC 8.A.95)
============================================================

Transporter Classification Database family. Class 8: Accessory Factors Involved in Transport; subclass 8.A: Auxiliary transport proteins. 13 transport systems.

8.A.95.1.1  Transmembrane and TPR repeat-containing protein, TMTC3, of 915 aas and 11 or 12 N-terminal TMSs with an extensive C-terminal hydrophilic domain including a tetratricopeptide (TPR) repeat-containing region. It is involved in the ER stress response (Racapé et al. 2011) and co-localizes with the GABA transporter in pre-synaptic membranes and functions in the regulation of GABAergic inhibitory synapses (Farhan et al. 2017).
Example: TMTC3 of Homo sapiens
Protein: TMTC3 (Q6ZXV5) - Protein O-mannosyl-transferase TMTC3 - Homo sapiens (Human) - 11 TMS - Membrane / Multi-pass membrane protein

8.A.95.1.2  Transmembrane and TPR repeat-containing protein 2 of 617 aas and 11 TMSs.
Example: TMTC2 of Esox lucius
Protein: XP_019898154.1 - Length: - Esox lucius

8.A.95.1.3  Transmembrane and TPR repeat-containing protein 2, TMTC2, of 696 aas and 10 - 11 TMSs
Example: TMTC2 of Mus musculus
Protein: Tmtc2 (Q56A06) - Protein O-mannosyl-transferase TMTC2 - Mus musculus (Mouse) - 6 TMS - Membrane / Multi-pass membrane protein

8.A.95.1.4  Uncharacterized protein of 613 aas and 11 TMSs.
Example: UP of Spirosoma linguale
Protein: D2QUV8 - Uncharacterized protein - Spirosoma linguale (strain ATCC 33905 / DSM 74 / LMG 10896) - 11 TMS

8.A.95.1.5  Tfp pilus assembly protein PilF of 680 aas and 11 or 12 TMSs.
Example: PilF of Desulfomonile tiedjei
Protein: I4C310 - Tfp pilus assembly protein PilF - Desulfomonile tiedjei (strain ATCC 49306 / DSM 6799 / DCB-1) - 12 TMS

8.A.95.1.6  Uncharacterized protein of 613 aas and 11 TMSs.
Example: UP of Fimbriimonas ginsengisoli
Protein: WP_025228324.1 - hypothetical protein - Fimbriimonas ginsengisoli - 11 TMS

8.A.95.1.7  Uncharacterized protein of 583 aas and 11 or 12 TMSs.
Example: UP of Sulfuritalea hydrogenivorans
Protein: W0SGL0 - Uncharacterized protein - Sulfuritalea hydrogenivorans sk43H - 11 TMS

8.A.95.1.8  Putative arabinosyl transferase, TfpW, of 646 aas and 11 TMSs.
Example: TfpW of Pseudomonas aeruginosa
Protein: Q8KQ31 - Putative arabinosyltransferase TfpW - Pseudomonas aeruginosa - 11 TMS

8.A.95.2.1  Uncharacterized protein of 654 aas and 12 TMSs.
Example: UP of Geobacter bemidjiensis
Protein: B5EAG2 - TPR domain protein - Geobacter bemidjiensis (strain Bem / ATCC BAA-1014 / DSM 16622) - 12 TMS

8.A.95.2.2  Tetratricopeptide TPR_2 repeat protein of 577 aas and 11 TMSs.
Example: TPR_2 repeat protein of Solibacter usitatus
Protein: Q01QN7 - Tetratricopeptide TPR_2 repeat protein - Solibacter usitatus (strain Ellin6076) - 11 TMS

8.A.95.2.3  Uncharacterized protein of 654 aas and 11 TMSs.
Example: UP of Nitrosococcus halophilus
Protein: D5BWR2 - Uncharacterized protein - Nitrosococcus halophilus (strain Nc4) - 11 TMS

8.A.95.2.4  Uncharacterized protein of 575 aas and 11 TMSs.
Example: UP of Geobacter bemidjiensis
Protein: B5EGW0 - Membrane protein, putative - Geobacter bemidjiensis (strain Bem / ATCC BAA-1014 / DSM 16622) - 11 TMS

8.A.95.3.1  Uncharacterized protein of 597 aas and 9 - 11 TMSs.
Example: UP of Plesiocystis pacifica
Protein: A6GF40 - Uncharacterized protein - Plesiocystis pacifica SIR-1 - 8 TMS